TPP regulon
Lactobacillus delbrueckii subsp. bulgaricus ATCC BAA-365, RegPrecise 3

Biological process: Thiamine biosynthesis
Effector: Thiamine pyrophosphate
Regulator family: RF00059
Regulog: TPP - Lactobacillaceae
Regulator type: RNA regulatory element
Size: 3 genes in 2 operons
Method: comparative genomics reconstruction; positions are relative to the first gene's start codon

Regulated operons:
- ykoD-ykoC. Element: GACGAATCAACGGGG... at -118 (score 37.8). Genes: ykoD (LBUL_0126): Duplicated ATPase component YkoD of energizing module of thiamin-regulated ECF transporter for HydroxyMethylPyrimidine; ykoC (LBUL_0125): Transmembrane component YkoC of energizing module of thiamin-regulated ECF transporter for HydroxyMethylPyrimidine.
- ykoE. Element: AAAGCCACTAGGGGA... at -167 (score 60.9). Genes: ykoE (LBUL_0454): Substrate-specific component YkoE of thiamin-regulated ECF transporter for HydroxyMethylPyrimidine.
